Organism: Idiomarina loihiensis (strain ATCC BAA-735 / DSM 15497 / L2-TR)

Member: 3-deoxy-manno-octulosonate cytidylyltransferase, gene kdsB (IL1510), UniProt Q5QU39, EC 2.7.7.38
  3-deoxy-alpha-D-manno-oct-2-ulosonate + CTP = CMP-3-deoxy-beta-D-manno-octulosonate + diphosphate [RHEA:23448]
  Location: Cytoplasm
  Evidence for the pathway: by sequence model

Pathway: lipopolysaccharide biosynthesis (bacterial outer membrane biogenesis) in Idiomarina loihiensis (strain ATCC BAA-735 / DSM 15497 / L2-TR).
